Organism: Escherichia coli O6:H1 (strain CFT073 / ATCC 700928 / UPEC)

Member: S-adenosylmethionine:tRNA ribosyltransferase-isomerase, gene queA (c0515), UniProt Q8FKC5, EC 2.4.99.17
  7-aminomethyl-7-carbaguanosine(34) in tRNA + S-adenosyl-L-methionine = epoxyqueuosine(34) in tRNA + adenine + L-methionine + 2 H(+) [RHEA:32155]
  Location: Cytoplasm
  Evidence for the pathway: by sequence model
Member: NADPH-dependent 7-cyano-7-deazaguanine reductase, gene queF (c3360), UniProt Q8FEF7, EC 1.7.1.13
  7-aminomethyl-7-carbaguanine + 2 NADP(+) = 7-cyano-7-carbaguanine + 2 NADPH + 3 H(+) [RHEA:13409]
  Location: Cytoplasm
  Function: Catalyzes the NADPH-dependent reduction of 7-cyano-7-deazaguanine (preQ0) to 7-aminomethyl-7-deazaguanine (preQ1).
  Evidence for the pathway: by sequence model
Member: Queuine tRNA-ribosyltransferase, gene tgt (c0516), UniProt P0A848, EC 2.4.2.29
  7-aminomethyl-7-carbaguanine + guanosine(34) in tRNA = 7-aminomethyl-7-carbaguanosine(34) in tRNA + guanine [RHEA:24104]
  Cofactors: Zn(2+)
  Function: Catalyzes the base-exchange of a guanine (G) residue with the queuine precursor 7-aminomethyl-7-deazaguanine (PreQ1) at position 34 (anticodon wobble position) in tRNAs with GU(N) anticodons (tRNA-Asp, -Asn, -His and -Tyr). Catalysis occurs through a double-displacement mechanism. The nucleophile active site attacks the C1' of nucleotide 34 to detach the guanine base from the RNA, forming a covalent enzyme-RNA intermediate. The proton acceptor active site deprotonates the incoming PreQ1, allowing a nucleophilic attack on the C1' of the ribose to form the product. After dissociation, two additional enzymatic reactions on the tRNA convert PreQ1 to queuine (Q), resulting in the hypermodified nucleoside queuosine (7-(((4,5-cis-dihydroxy-2-cyclopenten-1-yl)amino)methyl)-7-deazaguanosine).
  Evidence for the pathway: by sequence model

Pathway: tRNA-queuosine biosynthesis (trna modification) in Escherichia coli O6:H1 (strain CFT073 / ATCC 700928 / UPEC).
